One subsystem of RECON1, a genome-scale metabolic model of Homo sapiens: 12 reactions and 13 genes.

1. D-aspartate oxidase, peroxisomal, EC 1.4.3.1, 1.4.3.15
   D-Aspartate + H2O + O2 -> Hydrogen peroxide + Ammonium + Oxaloacetate  (peroxisome/glyoxysome)
   Genes: DDO or DDO
   Rhea 12513, 12514; KEGG R00359; MetaNetX MNXR97153

2. Alanine---glyoxylate aminotransferase, EC 2.6.1.44
   L-Alanine + Glyoxylate -> Glycine + Pyruvate  (mitochondria)
   Genes: AGXT2 or ETNPPL
   Rhea 24248, 24251; KEGG R00369; MetaNetX MNXR95618

3. Alanine---glyoxylate aminotransferase, glyoxysome, EC 2.6.1.44
   L-Alanine + Glyoxylate -> Glycine + Pyruvate  (peroxisome/glyoxysome)
   Genes: AGXT
   Rhea 24248, 24251; KEGG R00369; MetaNetX MNXR95618

4. Alanine racemase, EC 5.1.1.1
   L-Alanine <-> D-Alanine  (cytosol)
   Genes: PLPBP
   Rhea 20252, 20251; KEGG R00401; MetaNetX MNXR95693

5. L-asparaginase (mitochondrial), EC 3.5.1.38, 3.5.5.4, 3.5.1.1
   L-Asparagine + H2O -> L-Aspartate + Ammonium  (mitochondria)
   Genes: ASRGL1
   Rhea 21017, 21019; KEGG R00485; MetaNetX MNXR96056

6. Aspartate N-acetyltransferase, mitochondrial, EC 2.3.1.17
   Acetyl-CoA + L-Aspartate -> N-Acetyl-L-aspartate + CoA + H+  (mitochondria)
   Rhea 14165, 14167; KEGG R00487; MetaNetX MNXR106554

7. Aspartate transaminase, EC 2.6.1.1
   2-Oxoglutarate + L-Aspartate <-> L-Glutamate + Oxaloacetate  (mitochondria)
   Genes: GOT2
   Rhea 21824, 21827; KEGG R00355; MetaNetX MNXR96079

8. N-Acetyl-L-aspartate amidohydrolase, EC 3.5.1.15, 3.5.1.14
   N-Acetyl-L-aspartate + H2O -> Acetate + L-Aspartate  (cytosol)
   Genes: ASPA or ACY3
   KEGG R00488; MetaNetX MNXR106555

9. Argininosuccinate synthase, EC 6.3.4.5
   L-Aspartate + ATP + L-Citrulline -> AMP + N(omega)-(L-Arginino)succinate + H+ + Diphosphate  (cytosol)
   Genes: ASS1 or ASS1
   Rhea 10933, 10935; KEGG R01954; MetaNetX MNXR138060

10. Argininosuccinate lyase, EC 4.3.2.1
   N(omega)-(L-Arginino)succinate <-> L-Arginine + Fumarate  (cytosol)
   Genes: ASL
   Rhea 24021, 24020; KEGG R01086; MetaNetX MNXR138059

11. Asparagine synthase (glutamine-hydrolysing), EC 6.3.5.4
   L-Aspartate + ATP + L-Glutamine + H2O -> AMP + L-Asparagine + L-Glutamate + H+ + Diphosphate  (cytosol)
   Genes: ASNS or ASNS or ASNS
   Rhea 12231, 12229; KEGG R00578; MetaNetX MNXR96059

12. Aspartate transaminase, EC 2.6.1.1
   2-Oxoglutarate + L-Aspartate <-> L-Glutamate + Oxaloacetate  (cytosol)
   Genes: GOT1
   Rhea 21824, 21827; KEGG R00355; MetaNetX MNXR96079

Genes: DDO, AGXT2, ETNPPL, AGXT, PLPBP, ASL, ASS1, ASRGL1, ASNS, GOT1, GOT2, ASPA, ACY3

Subsystem: Alanine and Aspartate Metabolism